PPFIA2: pathway-derived functional interactions
Reactome functional interaction network. Organism: Homo sapiens.

PPFIA2 is acted on by [activation, same complex, shared input] UNC13B.
PPFIA2 is acted on by [activation] APBA1, CASK, LIN7A, LIN7B, LIN7C.
PPFIA2 is acted on by [catalysis, same complex, shared input] RAB3A, SLC17A7, SLC18A2, SLC18A3, SYT1, VAMP2.
PPFIA2 is functionally linked, without direction, to [same complex, shared input] CPLX1, PTPRD, PTPRF, PTPRS, SNAP25, STX1A, STXBP1.
PPFIA2 is functionally linked, without direction, to [same complex] RIMS1, TSPOAP1.